Organism: Streptococcaceae
Source: RegPrecise 3
Regulator type: RNA regulatory element
Genomes: Streptococcus pyogenes M1 GAS (1 genes); Streptococcus pneumoniae TIGR4 (1 genes); Streptococcus agalactiae 2603V/R (1 genes); Streptococcus mutans UA159 (1 genes); Streptococcus uberis 0140J (1 genes); Streptococcus thermophilus CNRZ1066 (1 genes); Streptococcus mitis B6 (1 genes); Streptococcus sanguinis SK36 (1 genes); Streptococcus suis 05ZYH33 (1 genes); Streptococcus dysgalactiae subsp. equisimilis GGS_124 (1 genes); Streptococcus equi subsp. zooepidemicus MGCS10565 (1 genes); Streptococcus gallolyticus UCN34 (1 genes)

Regulated gene orthologs, most conserved first:
- glyP (Sodium/glycine symporter GlyP): 12 of 12 genomes (SPy1270, SP_0408, SAG1145, SMU.1175, SUB0988, str0984, smi_1722, SSA_0363, SSU05_0249, SDEG_1084, Sez_0890, GALLO_1191)

Regulog: Glycine - Streptococcaceae
Biological process: Glycine metabolism
Effector: Glycine
Regulator family: RF00504
